2-hydroxyisobutyric acid
Mus musculus, Comparative Toxicogenomics Database, MeSH C008039

Interactions in context:
- LEPR affects the abundance of 2-hydroxyisobutyric acid (PMID 20567778)

Effects on cell and tissue processes:
- [Podophyllotoxin affects carboxylic acid metabolic process] which results in increased abundance of 2-hydroxyisobutyric acid, in Heart (PMID 39706312)
